One subsystem of OptFlux repository model iCY1106, a genome-scale metabolic model of an organism that the file does not name: 36 reactions and 22 genes.

1. delta 9 desaturase, EC 1.14.19.1
   NADPH + 3 H+ + oxygen + octadecanoyl-[acyl-carrier protein] → NADP+ + 2 H2O + octadecenoyl-[acyl-carrier protein]  (mitochondrion)
   Genes: (MA-184-235) or (MA-101-533)

2. delta 9 desaturase, EC 1.14.19.1
   H+ + NADPH + oxygen + hexadecanoyl-coa → 2 H2O + NADP+ + hexadecenoyl-CoA  (cytoplasm)
   Genes: (MA-055-51) or (MA-101-533)

3. delta 9 desaturase, EC 1.14.19.1
   H+ + NADPH + oxygen + octadecanoyl-coa → 2 H2O + NADP+ + octadecenoyl-coa  (cytoplasm)
   Genes: (MA-055-51) or (MA-101-533)

4. delta 12 desaturase, EC 1.14.19.-
   H+ + NADPH + oxygen + octadecenoyl-coa → 2 H2O + NADP+ + linoleoyl-CoA  (cytoplasm)
   Genes: MA-334-414

5. delta 15 desaturase, EC 1.14.19.-
   H+ + NADPH + oxygen + linoleoyl-CoA → 2 H2O + NADP+ + alpha-Linolenoyl-CoA  (cytoplasm)
   Genes: MA-072-10

6. delta 6 desaturase, EC 1.14.19.3
   H+ + NADPH + oxygen + alpha-Linolenoyl-CoA → 2 H2O + NADP+ + Stearidonoyl-CoA  (cytoplasm)
   Genes: (MA-268-54) or (MA-101-36)

7. choloyl-CoA hydrolase, EC 3.1.2.27
   H2O + Stearidonoyl-CoA → CoA + c184(3)  (cytoplasm)
   Genes: (MA-049-4) or (MA-139-47)

8. choloyl-CoA hydrolase, EC 3.1.2.27
   H2O + alpha-Linolenoyl-CoA → CoA + alpha-Linolenic acid  (cytoplasm)
   Genes: (MA-049-4) or (MA-139-47)

9. delta 6 desaturase, EC 1.14.19.3
   H+ + NADPH + oxygen + linoleoyl-CoA → 2 H2O + NADP+ + gamma-Linolenoyl-CoA  (cytoplasm)
   Genes: (MA-268-54) or (MA-101-36)

10. choloyl-CoA hydrolase, EC 3.1.2.27
   H2O + gamma-Linolenoyl-CoA → CoA + gamma-Linolenic acid  (cytoplasm)
   Genes: (MA-049-4) or (MA-139-47)

11. choloyl-CoA hydrolase, EC 3.1.2.27
   H2O + linoleoyl-CoA → H+ + CoA + linoleate  (cytoplasm)
   Genes: (MA-049-4) or (MA-139-47)

12. choloyl-CoA hydrolase, EC 3.1.2.27
   H2O + octadecenoyl-coa → H+ + CoA + octadecenoate  (cytoplasm)
   Genes: (MA-049-4) or (MA-139-47)

13. delta 9 desaturase, EC 1.14.19.1
   H+ + NADPH + oxygen + Eicosanoyl-CoA → 2 H2O + NADP+ + Icosenoyl-CoA  (cytoplasm)
   Genes: (MA-055-51) or (MA-101-533)

14. choloyl-CoA hydrolase, EC 3.1.2.27
   H2O + Icosenoyl-CoA → CoA + Eicosenoic acid  (cytoplasm)
   Genes: (MA-049-4) or (MA-139-47)

15. delta 5 desaturase, EC 1.14.19.-
   H+ + NADPH + oxygen + 8,11,14-Eicosatrienoyl-CoA → 2 H2O + NADP+ + Arachidonyl-CoA  (cytoplasm)
   Genes: MA-326-160

16. delta 15 desaturase, EC 1.14.19.-
   H+ + NADPH + oxygen + Arachidonyl-CoA → 2 H2O + NADP+ + eicosapentaenoyl-CoA  (cytoplasm)
   Genes: MA-072-10

17. choloyl-CoA hydrolase, EC 3.1.2.27
   H2O + eicosapentaenoyl-CoA → CoA + Eicosapentaenoic acid  (cytoplasm)
   Genes: (MA-049-4) or (MA-139-47)

18. choloyl-CoA hydrolase, EC 3.1.2.27
   H2O + Arachidonyl-CoA → H+ + CoA + arachidonic acid  (cytoplasm)
   Genes: (MA-049-4) or (MA-139-47)

19. delta 5 desaturase, EC 1.14.19.-
   3 H+ + NADPH + 2 oxygen + (11Z,14Z,17Z)-Icosatrienoyl-CoA → 4 H2O + NADP+ + eicosapentaenoyl-CoA  (cytoplasm)
   Genes: MA-326-160

20. delta 6 desaturase, EC 1.14.19.3
   H+ + NADPH + oxygen + (9Z,12Z,15Z,18Z,21Z)-Tetracosaheptaenoyl-CoA → 2 H2O + NADP+ + (6Z,9Z,12Z,15Z,18Z,21Z)-Tetracosahexaenoyl-CoA  (cytoplasm)
   Genes: (MA-268-54) or (MA-101-36)

21. choloyl-CoA hydrolase, EC 3.1.2.27
   H2O + (6Z,9Z,12Z,15Z,18Z,21Z)-Tetracosahexaenoyl-CoA → CoA + c246(3)  (cytoplasm)
   Genes: (MA-049-4) or (MA-139-47)

22. acyl-CoA oxidase, EC 1.3.3.6
   FAD + (6Z,9Z,12Z,15Z,18Z,21Z)-Tetracosahexaenoyl-CoA → FADH2 + c246(3)dcoa  (mitochondrion)
   Genes: (MA-067-75) or (MA-101-86) or (MA-112-17) or (MA-112-171) or (MA-120-1) or (MA-153-685) or (MA-173-111)

23. Enoyl-CoA hydratase, EC 4.2.1.17
   H2O + c246(3)dcoa ⇌ c246(3)hcoa  (mitochondrion)
   Genes: (MA-139-12) or (MA-326-201)

24. 3-hydroxyacyl-CoA dehydrogenase, EC 1.1.1.35
   nad+ + c246(3)hcoa ⇌ NADH + H+ + c246(3)ocoa  (mitochondrion)
   Genes: MA-101-233

25. acetyl-CoA C-acyltransferase, EC 2.3.1.16
   CoA + c246(3)ocoa ⇌ acetyl coenzyme a + (4Z,7Z,10Z,13Z,16Z,19Z)-Docosahexaenoyl-CoA  (mitochondrion)
   Genes: (MA-153-571) or (MA-189-293)

26. acetyl-CoA C-acyltransferase, EC 2.3.1.16
   CoA + c225(3)ocoa ⇌ acetyl coenzyme a + eicosapentaenoyl-CoA  (mitochondrion)
   Genes: (MA-153-571) or (MA-189-293)

27. acyl-CoA oxidase, EC 1.3.3.6
   FAD + (7Z,10Z,13Z,16Z,19Z)-Docosapentaenoyl-CoA → FADH2 + c225(3)dcoa  (mitochondrion)
   Genes: (MA-067-75) or (MA-101-86) or (MA-112-17) or (MA-112-171) or (MA-120-1) or (MA-153-685) or (MA-173-111)

28. Enoyl-CoA hydratase, EC 4.2.1.17
   H2O + c225(3)dcoa ⇌ c225(3)hcoa  (mitochondrion)
   Genes: (MA-139-12) or (MA-326-201)

29. 3-hydroxyacyl-CoA dehydrogenase, EC 1.1.1.35
   nad+ + c225(3)hcoa ⇌ NADH + H+ + c225(3)ocoa  (mitochondrion)
   Genes: MA-101-233

30. delta 9 desaturase, EC 1.14.19.1
   H+ + NADH + oxygen + hexadecanoyl-[acp] → 2 H2O + nad+ + palmitoyl-[acyl-carrier protein] (mitochondrial)  (cytoplasm)
   Genes: (MA-055-51) or (MA-101-533)

31. choloyl-CoA hydrolase, EC 3.1.2.27
   H2O + (11Z,14Z)-Icosadienoyl-CoA → CoA + Icosadienoic acid  (cytoplasm)
   Genes: (MA-049-4) or (MA-139-47)

32. choloyl-CoA hydrolase, EC 3.1.2.27
   H2O + 8,11,14-Eicosatrienoyl-CoA → CoA + 8,11,14-Icosatrienoate  (cytoplasm)
   Genes: (MA-049-4) or (MA-139-47)

33. choloyl-CoA hydrolase, EC 3.1.2.27
   H2O + (11Z,14Z,17Z)-Icosatrienoyl-CoA → 2 H+ + CoA + c204(3)  (cytoplasm)
   Genes: (MA-049-4) or (MA-139-47)

34. choloyl-CoA hydrolase, EC 3.1.2.27
   H2O + (7Z,10Z,13Z,16Z,19Z)-Docosapentaenoyl-CoA → CoA + Docosapentaenoic acid  (cytoplasm)
   Genes: (MA-049-4) or (MA-139-47)

35. choloyl-CoA hydrolase, EC 3.1.2.27
   H2O + (9Z,12Z,15Z,18Z,21Z)-Tetracosaheptaenoyl-CoA → CoA + c245(3)  (cytoplasm)
   Genes: (MA-049-4) or (MA-139-47)

36. choloyl-CoA hydrolase, EC 3.1.2.27
   H2O + (4Z,7Z,10Z,13Z,16Z,19Z)-Docosahexaenoyl-CoA → CoA + Docosahexaenoic acid(DHA)  (cytoplasm)
   Genes: (MA-049-4) or (MA-139-47)

Genes: MA-184-235, MA-101-533, MA-055-51, MA-334-414, MA-072-10, MA-268-54, MA-101-36, MA-326-160, MA-067-75, MA-101-86, MA-112-17, MA-112-171, MA-120-1, MA-153-685, MA-173-111, MA-139-12, MA-326-201, MA-101-233, MA-153-571, MA-189-293, MA-049-4, MA-139-47

Subsystem: Lipid Metabolism:Biosynthesis of unsaturated fatty acids